UMP biosynthesis via de novo pathway in Coxiella burnetii (strain CbuG_Q212) (Coxiella burnetii (strain Q212))

Class: Pyrimidine metabolism

Sub-pathway: (S)-dihydroorotate from bicarbonate
Step 2 of 3: Aspartate carbamoyltransferase catalytic subunit, gene pyrB (CbuG_2097), UniProt B6J3V8, EC 2.1.3.2
  carbamoyl phosphate + L-aspartate = N-carbamoyl-L-aspartate + phosphate + H(+) [RHEA:20013]
  Function: Catalyzes the condensation of carbamoyl phosphate and aspartate to form carbamoyl aspartate and inorganic phosphate, the committed step in the de novo pyrimidine nucleotide biosynthesis pathway.
  Evidence for the pathway: by sequence model

Sub-pathway: orotate from (S)-dihydroorotate (quinone route)
Step 1 of 1: Dihydroorotate dehydrogenase (quinone), gene pyrD (CbuG_1034), UniProt B6J0A5, EC 1.3.5.2
  (S)-dihydroorotate + a quinone = orotate + a quinol [RHEA:30187]
  Cofactors: FMN
  Location: Cell membrane; Peripheral membrane protein
  Evidence for the pathway: by sequence model

Sub-pathway: UMP from orotate
Step 2 of 2: Orotidine 5'-phosphate decarboxylase, gene pyrF (CbuG_1463), UniProt B6J1D4, EC 4.1.1.23
  orotidine 5'-phosphate + H(+) = UMP + CO2 [RHEA:11596]
  Evidence for the pathway: by sequence model
